Recon3D flux-consistent model: Transport, extracellular (part 16 of 20)
Organism: Homo sapiens
2652 reactions and 291 genes.

- H2O [lysosome] + ATP [lysosome] + Sphingomyelin [extracellular space] → Orthophosphate [lysosome] + H+ [lysosome] + Sphingomyelin [lysosome] + ADP [lysosome]. Endocytosis of Sphingomyelin, no gene assigned.
- Sm (D18:0/24:1), Sphingomyelin [cytosol] → Sm (D18:0/24:1), Sphingomyelin [extracellular space]. Transport of Sphingomyelin (D18:0/24:1), no gene assigned. When situated in a membrane, sphingolipids first of all can diffuse as monomers in four directions. If we do not take into account the motions of the entire molecule that do not result in transport, like the rotation around their longitudinal axis and the wobble (279), sphingolipids can diffuse laterally in the two-dimensional plane of the membrane
- Sm (D18:1/14:0), Sphingomyelin [cytosol] → Sm (D18:1/14:0), Sphingomyelin [extracellular space]. Transport of Sphingomyelin (D18:1/14:0), no gene assigned. When situated in a membrane, sphingolipids first of all can diffuse as monomers in four directions. If we do not take into account the motions of the entire molecule that do not result in transport, like the rotation around their longitudinal axis and the wobble (279), sphingolipids can diffuse laterally in the two-dimensional plane of the membrane
- Sm (D18:1/15:0), Sphingomyelin [cytosol] → Sm (D18:1/15:0), Sphingomyelin [extracellular space]. Transport of Sphingomyelin (D18:1/15:0), no gene assigned. When situated in a membrane, sphingolipids first of all can diffuse as monomers in four directions. If we do not take into account the motions of the entire molecule that do not result in transport, like the rotation around their longitudinal axis and the wobble (279), sphingolipids can diffuse laterally in the two-dimensional plane of the membrane
- Sm (D18:1/16:0), Sphingomyelin [cytosol] → Sm (D18:1/16:0), Sphingomyelin [extracellular space]. Transport of Sphingomyelin (D18:1/16:0), no gene assigned. When situated in a membrane, sphingolipids first of all can diffuse as monomers in four directions. If we do not take into account the motions of the entire molecule that do not result in transport, like the rotation around their longitudinal axis and the wobble (279), sphingolipids can diffuse laterally in the two-dimensional plane of the membrane
- Sm (D18:1/16:1), Sphingomyelin [cytosol] → Sm (D18:1/16:1), Sphingomyelin [extracellular space]. Transport of Sphingomyelin (D18:1/16:1), no gene assigned. When situated in a membrane, sphingolipids first of all can diffuse as monomers in four directions. If we do not take into account the motions of the entire molecule that do not result in transport, like the rotation around their longitudinal axis and the wobble (279), sphingolipids can diffuse laterally in the two-dimensional plane of the membrane
- Sm (D18:1/17:0), Sphingomyelin [cytosol] → Sm (D18:1/17:0), Sphingomyelin [extracellular space]. Transport of Sphingomyelin (D18:1/17:0), no gene assigned. When situated in a membrane, sphingolipids first of all can diffuse as monomers in four directions. If we do not take into account the motions of the entire molecule that do not result in transport, like the rotation around their longitudinal axis and the wobble (279), sphingolipids can diffuse laterally in the two-dimensional plane of the membrane
- Sm (D18:1/18:0), Sphingomyelin [cytosol] → Sm (D18:1/18:0), Sphingomyelin [extracellular space]. Transport of Sphingomyelin (D18:1/18:0), no gene assigned. When situated in a membrane, sphingolipids first of all can diffuse as monomers in four directions. If we do not take into account the motions of the entire molecule that do not result in transport, like the rotation around their longitudinal axis and the wobble (279), sphingolipids can diffuse laterally in the two-dimensional plane of the membrane
- Sm (D18:1/18:1), Sphingomyelin [cytosol] → Sm (D18:1/18:1), Sphingomyelin [extracellular space]. Transport of Sphingomyelin (D18:1/18:1), no gene assigned. When situated in a membrane, sphingolipids first of all can diffuse as monomers in four directions. If we do not take into account the motions of the entire molecule that do not result in transport, like the rotation around their longitudinal axis and the wobble (279), sphingolipids can diffuse laterally in the two-dimensional plane of the membrane
- Sm (D18:1/20:0), Sphingomyelin [cytosol] → Sm (D18:1/20:0), Sphingomyelin [extracellular space]. Transport of Sphingomyelin (D18:1/20:0), no gene assigned. When situated in a membrane, sphingolipids first of all can diffuse as monomers in four directions. If we do not take into account the motions of the entire molecule that do not result in transport, like the rotation around their longitudinal axis and the wobble (279), sphingolipids can diffuse laterally in the two-dimensional plane of the membrane
- Sm (D18:1/20:1), Sphingomyelin [cytosol] → Sm (D18:1/20:1), Sphingomyelin [extracellular space]. Transport of Sphingomyelin (D18:1/20:1), no gene assigned. When situated in a membrane, sphingolipids first of all can diffuse as monomers in four directions. If we do not take into account the motions of the entire molecule that do not result in transport, like the rotation around their longitudinal axis and the wobble (279), sphingolipids can diffuse laterally in the two-dimensional plane of the membrane
- Sm (D18:1/21:0), Sphingomyelin [cytosol] → Sm (D18:1/21:0), Sphingomyelin [extracellular space]. Transport of Sphingomyelin (D18:1/21:0), no gene assigned. When situated in a membrane, sphingolipids first of all can diffuse as monomers in four directions. If we do not take into account the motions of the entire molecule that do not result in transport, like the rotation around their longitudinal axis and the wobble (279), sphingolipids can diffuse laterally in the two-dimensional plane of the membrane
- Sm (D18:1/22:0), Sphingomyelin [cytosol] → Sm (D18:1/22:0), Sphingomyelin [extracellular space]. Transport of Sphingomyelin (D18:1/22:0), no gene assigned. When situated in a membrane, sphingolipids first of all can diffuse as monomers in four directions. If we do not take into account the motions of the entire molecule that do not result in transport, like the rotation around their longitudinal axis and the wobble (279), sphingolipids can diffuse laterally in the two-dimensional plane of the membrane
- Sm (D18:1/22:1), Sphingomyelin [cytosol] → Sm (D18:1/22:1), Sphingomyelin [extracellular space]. Transport of Sphingomyelin (D18:1/22:1), no gene assigned. When situated in a membrane, sphingolipids first of all can diffuse as monomers in four directions. If we do not take into account the motions of the entire molecule that do not result in transport, like the rotation around their longitudinal axis and the wobble (279), sphingolipids can diffuse laterally in the two-dimensional plane of the membrane
- Sm (D18:1/23:0), Sphingomyelin [cytosol] → Sm (D18:1/23:0), Sphingomyelin [extracellular space]. Transport of Sphingomyelin (D18:1/23:0), no gene assigned. When situated in a membrane, sphingolipids first of all can diffuse as monomers in four directions. If we do not take into account the motions of the entire molecule that do not result in transport, like the rotation around their longitudinal axis and the wobble (279), sphingolipids can diffuse laterally in the two-dimensional plane of the membrane
- Sm (D18:0/24:0), Sphingomyelin [cytosol] → Sm (D18:0/24:0), Sphingomyelin [extracellular space]. Transport of Sphingomyelin (D18:0/24:0), no gene assigned. When situated in a membrane, sphingolipids first of all can diffuse as monomers in four directions. If we do not take into account the motions of the entire molecule that do not result in transport, like the rotation around their longitudinal axis and the wobble (279), sphingolipids can diffuse laterally in the two-dimensional plane of the membrane
- Sm (D18:0/25:0), Sphingomyelin [cytosol] → Sm (D18:0/25:0), Sphingomyelin [extracellular space]. Transport of Sphingomyelin (D18:0/25:0), no gene assigned. When situated in a membrane, sphingolipids first of all can diffuse as monomers in four directions. If we do not take into account the motions of the entire molecule that do not result in transport, like the rotation around their longitudinal axis and the wobble (279), sphingolipids can diffuse laterally in the two-dimensional plane of the membrane
- H2O [cytosol] + ATP [cytosol] + Digalactosylceramidesulfate [cytosol] → H+ [cytosol] + ADP [cytosol] + Orthophosphate [cytosol] + Digalactosylceramidesulfate [extracellular space]. Extracellular Transport of Digalactosylceramidesulfate, Active Transport (EC 3.6.3.44), encoded by ABCB1 or ABCC1. When situated in a membrane, sphingolipids first of all can diffuse as monomers in four directions. If we do not take into account the motions of the entire molecule that do not result in transport, like the rotation around their longitudinal axis and the wobble (279), sphingolipids can diffuse laterally in the two-dimensional plane of the membrane
- H2O [cytosol] + ATP [cytosol] + Sphingomyelin [cytosol] → H+ [cytosol] + ADP [cytosol] + Orthophosphate [cytosol] + Sphingomyelin [extracellular space]. Extracellular Transport of Sphingomyeline, Active Transport (EC 3.6.3.44), encoded by ABCB1 or ABCC1. When situated in a membrane, sphingolipids first of all can diffuse as monomers in four directions. If we do not take into account the motions of the entire molecule that do not result in transport, like the rotation around their longitudinal axis and the wobble (279), sphingolipids can diffuse laterally in the two-dimensional plane of the membrane
- H2O [cytosol] + ATP [cytosol] + Sm (D18:0/24:1), Sphingomyelin [cytosol] → H+ [cytosol] + ADP [cytosol] + Orthophosphate [cytosol] + Sm (D18:0/24:1), Sphingomyelin [extracellular space]. Transport of Sphingomyelin (D18:0/24:1), Active Transport (EC 3.6.3.44), encoded by ABCB1 or ABCC1. When situated in a membrane, sphingolipids first of all can diffuse as monomers in four directions. If we do not take into account the motions of the entire molecule that do not result in transport, like the rotation around their longitudinal axis and the wobble (279), sphingolipids can diffuse laterally in the two-dimensional plane of the membrane
- H2O [cytosol] + ATP [cytosol] + Sm (D18:1/14:0), Sphingomyelin [cytosol] → H+ [cytosol] + ADP [cytosol] + Orthophosphate [cytosol] + Sm (D18:1/14:0), Sphingomyelin [extracellular space]. Transport of Sphingomyelin (D18:1/14:0), Active Transport (EC 3.6.3.44), encoded by ABCB1 or ABCC1. When situated in a membrane, sphingolipids first of all can diffuse as monomers in four directions. If we do not take into account the motions of the entire molecule that do not result in transport, like the rotation around their longitudinal axis and the wobble (279), sphingolipids can diffuse laterally in the two-dimensional plane of the membrane
- H2O [cytosol] + ATP [cytosol] + Sm (D18:1/15:0), Sphingomyelin [cytosol] → H+ [cytosol] + ADP [cytosol] + Orthophosphate [cytosol] + Sm (D18:1/15:0), Sphingomyelin [extracellular space]. Transport of Sphingomyelin (D18:1/15:0), Active Transport (EC 3.6.3.44), encoded by ABCB1 or ABCC1. When situated in a membrane, sphingolipids first of all can diffuse as monomers in four directions. If we do not take into account the motions of the entire molecule that do not result in transport, like the rotation around their longitudinal axis and the wobble (279), sphingolipids can diffuse laterally in the two-dimensional plane of the membrane
- H2O [cytosol] + ATP [cytosol] + Sm (D18:1/16:0), Sphingomyelin [cytosol] → H+ [cytosol] + ADP [cytosol] + Orthophosphate [cytosol] + Sm (D18:1/16:0), Sphingomyelin [extracellular space]. Transport of Sphingomyelin (D18:1/16:0), Active Transport (EC 3.6.3.44), encoded by ABCB1 or ABCC1. When situated in a membrane, sphingolipids first of all can diffuse as monomers in four directions. If we do not take into account the motions of the entire molecule that do not result in transport, like the rotation around their longitudinal axis and the wobble (279), sphingolipids can diffuse laterally in the two-dimensional plane of the membrane
- H2O [cytosol] + ATP [cytosol] + Sm (D18:1/16:1), Sphingomyelin [cytosol] → H+ [cytosol] + ADP [cytosol] + Orthophosphate [cytosol] + Sm (D18:1/16:1), Sphingomyelin [extracellular space]. Transport of Sphingomyelin (D18:1/16:1), Active Transport (EC 3.6.3.44), encoded by ABCB1 or ABCC1. When situated in a membrane, sphingolipids first of all can diffuse as monomers in four directions. If we do not take into account the motions of the entire molecule that do not result in transport, like the rotation around their longitudinal axis and the wobble (279), sphingolipids can diffuse laterally in the two-dimensional plane of the membrane
- H2O [cytosol] + ATP [cytosol] + Sm (D18:1/17:0), Sphingomyelin [cytosol] → H+ [cytosol] + ADP [cytosol] + Orthophosphate [cytosol] + Sm (D18:1/17:0), Sphingomyelin [extracellular space]. Transport of Sphingomyelin (D18:1/17:0), Active (EC 3.6.3.44), encoded by ABCB1 or ABCC1. When situated in a membrane, sphingolipids first of all can diffuse as monomers in four directions. If we do not take into account the motions of the entire molecule that do not result in transport, like the rotation around their longitudinal axis and the wobble (279), sphingolipids can diffuse laterally in the two-dimensional plane of the membrane
- H2O [cytosol] + ATP [cytosol] + Sm (D18:1/18:0), Sphingomyelin [cytosol] → H+ [cytosol] + ADP [cytosol] + Orthophosphate [cytosol] + Sm (D18:1/18:0), Sphingomyelin [extracellular space]. Transport of Sphingomyelin (D18:1/18:0), Active (EC 3.6.3.44), encoded by ABCB1 or ABCC1. When situated in a membrane, sphingolipids first of all can diffuse as monomers in four directions. If we do not take into account the motions of the entire molecule that do not result in transport, like the rotation around their longitudinal axis and the wobble (279), sphingolipids can diffuse laterally in the two-dimensional plane of the membrane
- H2O [cytosol] + ATP [cytosol] + Sm (D18:1/18:1), Sphingomyelin [cytosol] → H+ [cytosol] + ADP [cytosol] + Orthophosphate [cytosol] + Sm (D18:1/18:1), Sphingomyelin [extracellular space]. Transport of Sphingomyelin (D18:1/18:1), Active (EC 3.6.3.44), encoded by ABCB1 or ABCC1. When situated in a membrane, sphingolipids first of all can diffuse as monomers in four directions. If we do not take into account the motions of the entire molecule that do not result in transport, like the rotation around their longitudinal axis and the wobble (279), sphingolipids can diffuse laterally in the two-dimensional plane of the membrane
- H2O [cytosol] + ATP [cytosol] + Sm (D18:1/20:0), Sphingomyelin [cytosol] → H+ [cytosol] + ADP [cytosol] + Orthophosphate [cytosol] + Sm (D18:1/20:0), Sphingomyelin [extracellular space]. Transport of Sphingomyelin (D18:1/20:0), Active (EC 3.6.3.44), encoded by ABCB1 or ABCC1. When situated in a membrane, sphingolipids first of all can diffuse as monomers in four directions. If we do not take into account the motions of the entire molecule that do not result in transport, like the rotation around their longitudinal axis and the wobble (279), sphingolipids can diffuse laterally in the two-dimensional plane of the membrane
- H2O [cytosol] + ATP [cytosol] + Sm (D18:1/20:1), Sphingomyelin [cytosol] → H+ [cytosol] + ADP [cytosol] + Orthophosphate [cytosol] + Sm (D18:1/20:1), Sphingomyelin [extracellular space]. Transport of Sphingomyelin (D18:1/20:1), Active (EC 3.6.3.44), encoded by ABCB1 or ABCC1. When situated in a membrane, sphingolipids first of all can diffuse as monomers in four directions. If we do not take into account the motions of the entire molecule that do not result in transport, like the rotation around their longitudinal axis and the wobble (279), sphingolipids can diffuse laterally in the two-dimensional plane of the membrane
- H2O [cytosol] + ATP [cytosol] + Sm (D18:1/21:0), Sphingomyelin [cytosol] → H+ [cytosol] + ADP [cytosol] + Orthophosphate [cytosol] + Sm (D18:1/21:0), Sphingomyelin [extracellular space]. Transport of Sphingomyelin (D18:1/21:0), Active (EC 3.6.3.44), encoded by ABCB1 or ABCC1. When situated in a membrane, sphingolipids first of all can diffuse as monomers in four directions. If we do not take into account the motions of the entire molecule that do not result in transport, like the rotation around their longitudinal axis and the wobble (279), sphingolipids can diffuse laterally in the two-dimensional plane of the membrane
- H2O [cytosol] + ATP [cytosol] + Sm (D18:1/22:0), Sphingomyelin [cytosol] → H+ [cytosol] + ADP [cytosol] + Orthophosphate [cytosol] + Sm (D18:1/22:0), Sphingomyelin [extracellular space]. Transport of Sphingomyelin (D18:1/22:0), Active Transport (EC 3.6.3.44), encoded by ABCB1 or ABCC1. When situated in a membrane, sphingolipids first of all can diffuse as monomers in four directions. If we do not take into account the motions of the entire molecule that do not result in transport, like the rotation around their longitudinal axis and the wobble (279), sphingolipids can diffuse laterally in the two-dimensional plane of the membrane
- H2O [cytosol] + ATP [cytosol] + Sm (D18:1/22:1), Sphingomyelin [cytosol] → H+ [cytosol] + ADP [cytosol] + Orthophosphate [cytosol] + Sm (D18:1/22:1), Sphingomyelin [extracellular space]. Transport of Sphingomyelin (D18:1/22:1), Active (EC 3.6.3.44), encoded by ABCB1 or ABCC1. When situated in a membrane, sphingolipids first of all can diffuse as monomers in four directions. If we do not take into account the motions of the entire molecule that do not result in transport, like the rotation around their longitudinal axis and the wobble (279), sphingolipids can diffuse laterally in the two-dimensional plane of the membrane
- H2O [cytosol] + ATP [cytosol] + Sm (D18:1/23:0), Sphingomyelin [cytosol] → H+ [cytosol] + ADP [cytosol] + Orthophosphate [cytosol] + Sm (D18:1/23:0), Sphingomyelin [extracellular space]. Transport of Sphingomyelin (D18:1/23:0), Active (EC 3.6.3.44), encoded by ABCB1 or ABCC1. When situated in a membrane, sphingolipids first of all can diffuse as monomers in four directions. If we do not take into account the motions of the entire molecule that do not result in transport, like the rotation around their longitudinal axis and the wobble (279), sphingolipids can diffuse laterally in the two-dimensional plane of the membrane
- H2O [cytosol] + ATP [cytosol] + Sm (D18:0/24:0), Sphingomyelin [cytosol] → H+ [cytosol] + ADP [cytosol] + Orthophosphate [cytosol] + Sm (D18:0/24:0), Sphingomyelin [extracellular space]. Transport of Sphingomyelin (D18:0/24:0), Active Transport (EC 3.6.3.44), encoded by ABCB1 or ABCC1. When situated in a membrane, sphingolipids first of all can diffuse as monomers in four directions. If we do not take into account the motions of the entire molecule that do not result in transport, like the rotation around their longitudinal axis and the wobble (279), sphingolipids can diffuse laterally in the two-dimensional plane of the membrane
- H2O [cytosol] + ATP [cytosol] + Sm (D18:0/25:0), Sphingomyelin [cytosol] → H+ [cytosol] + ADP [cytosol] + Orthophosphate [cytosol] + Sm (D18:0/25:0), Sphingomyelin [extracellular space]. Transport of Sphingomyelin (D18:0/25:0), Active Transport (EC 3.6.3.44), encoded by ABCB1 or ABCC1. When situated in a membrane, sphingolipids first of all can diffuse as monomers in four directions. If we do not take into account the motions of the entire molecule that do not result in transport, like the rotation around their longitudinal axis and the wobble (279), sphingolipids can diffuse laterally in the two-dimensional plane of the membrane
- 2-Hydroxy-Glutarate [cytosol] → 2-Hydroxy-Glutarate [extracellular space]. Transport of 2-Hydroxy-Glutarate, Extracellular, no gene assigned. PMID 16573641. no evidence found for such reaction, but detected in urine (HMDB59655)
- Glutarate [cytosol] → Glutarate [extracellular space]. Transport of Glutarate, Extracellular, no gene assigned. no evidence found for such reaction, but detected in urine (HMDB00661)
- H2O [cytosol] + ATP [cytosol] + 7Z,10Z-Hexadecadienoic Acid [cytosol] → H+ [cytosol] + ADP [cytosol] + Orthophosphate [cytosol] + 7Z,10Z-Hexadecadienoic Acid [extracellular space]. Transport of 7Z, 10Z-Hexadecadienoic Acid into Extracellular Space, no gene assigned. PMID 24653705, 9831619, 5555776, 23104810. ABC transport for very long chain fatty acids
- H2O [cytosol] + ATP [cytosol] + (Z,Z,Z)-7,10,13-Hexadecatrienoic Acid [cytosol] → H+ [cytosol] + ADP [cytosol] + Orthophosphate [cytosol] + (Z,Z,Z)-7,10,13-Hexadecatrienoic Acid [extracellular space]. Transport of 7, 10, 13-Hexadecatrienoic Acid into Extracellular Space, no gene assigned. PMID 24653705, 9831619, 5555776, 23104810. ABC transport for very long chain fatty acids
- H2O [cytosol] + ATP [cytosol] + Trans-Delta-2-Heptadecanoic Acid [cytosol] → H+ [cytosol] + ADP [cytosol] + Orthophosphate [cytosol] + Trans-Delta-2-Heptadecanoic Acid [extracellular space]. Transport of Trans-Delta-2-Heptadecanoic Acid, Extracellular, no gene assigned. PMID 24653705, 9831619, 5555776, 23104810. ABC transport for very long chain fatty acids
- H2O [cytosol] + ATP [cytosol] + Trans,Cis,Cis-2,11,14-Eicosatrienoic Acid [cytosol] → H+ [cytosol] + ADP [cytosol] + Orthophosphate [cytosol] + Trans,Cis,Cis-2,11,14-Eicosatrienoic Acid [extracellular space]. Transport of Trans, Cis, Cis-2, 11, 14-Eicosatrienoic Acid, no gene assigned. ABC transport for very long chain fatty acids
- H2O [cytosol] + ATP [cytosol] + 5,8,11,14,17-Eicosapentenoic Acid [cytosol] → H+ [cytosol] + ADP [cytosol] + Orthophosphate [cytosol] + 5,8,11,14,17-Eicosapentenoic Acid [extracellular space]. Transport of 5, 8, 11, 14, 17-Eicosapentenoic Acid, Extracellular Space, no gene assigned. PMID 24653705, 9831619, 5555776, 23104810. ABC transport for very long chain fatty acids
- Agmatine [cytosol] ⇌ Agmatine [extracellular space]. Transport of Agmatinium into Extracellular Space, encoded by SLC22A2. PMID 12538837. Moreover,  the  experiment  clearly  documents  that  ag-matine transport also works from inside to outside the cell. The  transport  mechanism  was  independent  of  Na+. However, from our point of view, the agmatinetransport  mechanism  in  rat  brain  may  well  correspond  toeither OCT2 or EMT. Thus, protonation of the amino group of agmatine dependsvery  much  on  pH.  For  example,  the  fraction  of  agmatinemolecules with a single positive charge will be 2.6% at pH 7.5and 21% at pH 8.5. If agmatine2was the substrate, thenuptake velocity should decline with increasing pH. However,the op
- H2O [cytosol] + ATP [cytosol] + Androst-4-Ene-3,17-Dione [cytosol] → H+ [cytosol] + ADP [cytosol] + Orthophosphate [cytosol] + Androst-4-Ene-3,17-Dione [extracellular space]. Transport of Androst-4-Ene-3, 17-Dione, Extracellular, encoded by ABCB1. PMID 15290871. Our studies indicate that several sex-steroid hormones are substrates for P-gp-mediated transport and are also able to induce P-gp expression at both the protein and mRNA level in vitro. Stimulation of P-gp ATPase catalytic activity by steroid hormones was also observed, suggesting physical interactions and identifying a need for further investigations to understand the in vivo effects of endogenous and synthetic steroid hormones on the expression and function of P-gp.
- H2O [cytosol] + ATP [cytosol] + 16Alpha-Hydroxydehydroepiandrosterone [cytosol] → H+ [cytosol] + ADP [cytosol] + Orthophosphate [cytosol] + 16Alpha-Hydroxydehydroepiandrosterone [extracellular space]. Transport of 16Alpha-Hydroxydehydroepiandrosterone, Extracellular, encoded by ABCB1. PMID 15290871. Our studies indicate that several sex-steroid hormones are substrates for P-gp-mediated transport and are also able to induce P-gp expression at both the protein and mRNA level in vitro. Stimulation of P-gp ATPase catalytic activity by steroid hormones was also observed, suggesting physical interactions and identifying a need for further investigations to understand the in vivo effects of endogenous and synthetic steroid hormones on the expression and function of P-gp.
- H2O [cytosol] + ATP [cytosol] + 3Alpha-Hydroxy-5Beta-Androstan-17-One [cytosol] → H+ [cytosol] + ADP [cytosol] + Orthophosphate [cytosol] + 3Alpha-Hydroxy-5Beta-Androstan-17-One [extracellular space]. Transport of 3Alpha-Hydroxy-5Beta-Androstan-17-One, Extracellular, encoded by ABCB1. PMID 15290871. Our studies indicate that several sex-steroid hormones are substrates for P-gp-mediated transport and are also able to induce P-gp expression at both the protein and mRNA level in vitro. Stimulation of P-gp ATPase catalytic activity by steroid hormones was also observed, suggesting physical interactions and identifying a need for further investigations to understand the in vivo effects of endogenous and synthetic steroid hormones on the expression and function of P-gp.
- 3Alpha-Hydroxy-5Beta-Androstan-17-One [cytosol] ⇌ 3Alpha-Hydroxy-5Beta-Androstan-17-One [extracellular space]. HMR 9178, no gene assigned.
- H2O [cytosol] + ATP [cytosol] + 5Alpha-Androstane-3,17-Dione [cytosol] → H+ [cytosol] + ADP [cytosol] + Orthophosphate [cytosol] + 5Alpha-Androstane-3,17-Dione [extracellular space]. Transport of 5Alpha-Androstane-3, 17-Dione, Extracellular, encoded by ABCB1. PMID 15290871. Our studies indicate that several sex-steroid hormones are substrates for P-gp-mediated transport and are also able to induce P-gp expression at both the protein and mRNA level in vitro. Stimulation of P-gp ATPase catalytic activity by steroid hormones was also observed, suggesting physical interactions and identifying a need for further investigations to understand the in vivo effects of endogenous and synthetic steroid hormones on the expression and function of P-gp.
- H2O [cytosol] + ATP [cytosol] + 5Alpha-Androstane-3Alpha,17Beta-Diol [cytosol] → H+ [cytosol] + ADP [cytosol] + Orthophosphate [cytosol] + 5Alpha-Androstane-3Alpha,17Beta-Diol [extracellular space]. Transport of 5Alpha-Androstane-3Alpha, 17Beta-Diol, Extracellular, encoded by ABCB1. PMID 15290871. Our studies indicate that several sex-steroid hormones are substrates for P-gp-mediated transport and are also able to induce P-gp expression at both the protein and mRNA level in vitro. Stimulation of P-gp ATPase catalytic activity by steroid hormones was also observed, suggesting physical interactions and identifying a need for further investigations to understand the in vivo effects of endogenous and synthetic steroid hormones on the expression and function of P-gp.
- H2O [cytosol] + ATP [cytosol] + 2-Hydroxyestradiol [cytosol] → H+ [cytosol] + ADP [cytosol] + Orthophosphate [cytosol] + 2-Hydroxyestradiol [extracellular space]. Transport of 2-Hydroxyestradiol-17Beta, Extracellular, encoded by ABCB1. PMID 15290871. Our studies indicate that several sex-steroid hormones are substrates for P-gp-mediated transport and are also able to induce P-gp expression at both the protein and mRNA level in vitro. Stimulation of P-gp ATPase catalytic activity by steroid hormones was also observed, suggesting physical interactions and identifying a need for further investigations to understand the in vivo effects of endogenous and synthetic steroid hormones on the expression and function of P-gp.
- H2O [cytosol] + ATP [cytosol] + 2-Methoxyestrone [cytosol] → H+ [cytosol] + ADP [cytosol] + Orthophosphate [cytosol] + 2-Methoxyestrone [extracellular space]. Transport of 2-Methoxyestrone, Extracellular, encoded by ABCB1. PMID 15290871. Our studies indicate that several sex-steroid hormones are substrates for P-gp-mediated transport and are also able to induce P-gp expression at both the protein and mRNA level in vitro. Stimulation of P-gp ATPase catalytic activity by steroid hormones was also observed, suggesting physical interactions and identifying a need for further investigations to understand the in vivo effects of endogenous and synthetic steroid hormones on the expression and function of P-gp.
- H2O [cytosol] + ATP [cytosol] + 2-Methoxyestradiol-17Beta [cytosol] → H+ [cytosol] + ADP [cytosol] + Orthophosphate [cytosol] + 2-Methoxyestradiol-17Beta [extracellular space]. Transport of 2-Methoxyestradiol-17Beta, Extracellular, encoded by ABCB1. PMID 15290871. Our studies indicate that several sex-steroid hormones are substrates for P-gp-mediated transport and are also able to induce P-gp expression at both the protein and mRNA level in vitro. Stimulation of P-gp ATPase catalytic activity by steroid hormones was also observed, suggesting physical interactions and identifying a need for further investigations to understand the in vivo effects of endogenous and synthetic steroid hormones on the expression and function of P-gp.
- H2O [cytosol] + ATP [cytosol] + 21-Hydroxyallopregnanolone [cytosol] → H+ [cytosol] + ADP [cytosol] + Orthophosphate [cytosol] + 21-Hydroxyallopregnanolone [extracellular space]. Transport of 21-Hydroxyallopregnanolone, Extracellular, encoded by ABCB1. PMID 15290871. Our studies indicate that several sex-steroid hormones are substrates for P-gp-mediated transport and are also able to induce P-gp expression at both the protein and mRNA level in vitro. Stimulation of P-gp ATPase catalytic activity by steroid hormones was also observed, suggesting physical interactions and identifying a need for further investigations to understand the in vivo effects of endogenous and synthetic steroid hormones on the expression and function of P-gp.
- 11-Deoxycortisol [cytosol] + H2O [cytosol] + ATP [cytosol] → H+ [cytosol] + ADP [cytosol] + Orthophosphate [cytosol] + 11-Deoxycortisol [extracellular space]. Transport of 11-Deoxycortisol, Extracellular, encoded by ABCB1. PMID 15290871. Our studies indicate that several sex-steroid hormones are substrates for P-gp-mediated transport and are also able to induce P-gp expression at both the protein and mRNA level in vitro. Stimulation of P-gp ATPase catalytic activity by steroid hormones was also observed, suggesting physical interactions and identifying a need for further investigations to understand the in vivo effects of endogenous and synthetic steroid hormones on the expression and function of P-gp.
- 11-Deoxycorticosterone [cytosol] + H2O [cytosol] + ATP [cytosol] → H+ [cytosol] + ADP [cytosol] + Orthophosphate [cytosol] + 11-Deoxycorticosterone [extracellular space]. Transport of 11-Deoxycorticosterone, Extracellular, encoded by ABCB1. PMID 15290871. Our studies indicate that several sex-steroid hormones are substrates for P-gp-mediated transport and are also able to induce P-gp expression at both the protein and mRNA level in vitro. Stimulation of P-gp ATPase catalytic activity by steroid hormones was also observed, suggesting physical interactions and identifying a need for further investigations to understand the in vivo effects of endogenous and synthetic steroid hormones on the expression and function of P-gp.
- H2O [cytosol] + ATP [cytosol] + Pregnenolone [cytosol] → H+ [cytosol] + ADP [cytosol] + Orthophosphate [cytosol] + Pregnenolone [extracellular space]. Transport of Pregnenolone, Extracellular, encoded by ABCB1. PMID 15290871. Our studies indicate that several sex-steroid hormones are substrates for P-gp-mediated transport and are also able to induce P-gp expression at both the protein and mRNA level in vitro. Stimulation of P-gp ATPase catalytic activity by steroid hormones was also observed, suggesting physical interactions and identifying a need for further investigations to understand the in vivo effects of endogenous and synthetic steroid hormones on the expression and function of P-gp.
- H2O [cytosol] + ATP [cytosol] + Allopregnanolone [cytosol] → H+ [cytosol] + ADP [cytosol] + Orthophosphate [cytosol] + Allopregnanolone [extracellular space]. Transport of Allopregnanolone, Extracellular, encoded by ABCB1. PMID 15290871. Our studies indicate that several sex-steroid hormones are substrates for P-gp-mediated transport and are also able to induce P-gp expression at both the protein and mRNA level in vitro. Stimulation of P-gp ATPase catalytic activity by steroid hormones was also observed, suggesting physical interactions and identifying a need for further investigations to understand the in vivo effects of endogenous and synthetic steroid hormones on the expression and function of P-gp.
- H2O [cytosol] + ATP [cytosol] + 17Alpha-Hydroxyprogesterone [cytosol] → H+ [cytosol] + ADP [cytosol] + Orthophosphate [cytosol] + 17Alpha-Hydroxyprogesterone [extracellular space]. Transport of 17Alpha-Hydroxyprogesterone, Extracellular, encoded by ABCB1. PMID 15290871. Our studies indicate that several sex-steroid hormones are substrates for P-gp-mediated transport and are also able to induce P-gp expression at both the protein and mRNA level in vitro. Stimulation of P-gp ATPase catalytic activity by steroid hormones was also observed, suggesting physical interactions and identifying a need for further investigations to understand the in vivo effects of endogenous and synthetic steroid hormones on the expression and function of P-gp.
- H2O [cytosol] + ATP [cytosol] + 17Alpha-Hydroxypregnenolone [cytosol] → H+ [cytosol] + ADP [cytosol] + Orthophosphate [cytosol] + 17Alpha-Hydroxypregnenolone [extracellular space]. Transport of 17Alpha-Hydroxypregnenolone, Extracellular, encoded by ABCB1. PMID 15290871. Our studies indicate that several sex-steroid hormones are substrates for P-gp-mediated transport and are also able to induce P-gp expression at both the protein and mRNA level in vitro. Stimulation of P-gp ATPase catalytic activity by steroid hormones was also observed, suggesting physical interactions and identifying a need for further investigations to understand the in vivo effects of endogenous and synthetic steroid hormones on the expression and function of P-gp.
- H2O [cytosol] + ATP [cytosol] + 5Alpha-Pregnane-3,20-Dione [cytosol] → H+ [cytosol] + ADP [cytosol] + Orthophosphate [cytosol] + 5Alpha-Pregnane-3,20-Dione [extracellular space]. Transport of 5Alpha-Pregnane-3, 20-Dione, Extracellular, encoded by ABCB1. PMID 15290871. Our studies indicate that several sex-steroid hormones are substrates for P-gp-mediated transport and are also able to induce P-gp expression at both the protein and mRNA level in vitro. Stimulation of P-gp ATPase catalytic activity by steroid hormones was also observed, suggesting physical interactions and identifying a need for further investigations to understand the in vivo effects of endogenous and synthetic steroid hormones on the expression and function of P-gp.
- H2O [cytosol] + ATP [cytosol] + Pregnenolone Sulfate [cytosol] → H+ [cytosol] + ADP [cytosol] + Orthophosphate [cytosol] + Pregnenolone Sulfate [extracellular space]. Transport of Pregnenolone Sulfate, Extracellular, encoded by ABCB1. PMID 15290871. Our studies indicate that several sex-steroid hormones are substrates for P-gp-mediated transport and are also able to induce P-gp expression at both the protein and mRNA level in vitro. Stimulation of P-gp ATPase catalytic activity by steroid hormones was also observed, suggesting physical interactions and identifying a need for further investigations to understand the in vivo effects of endogenous and synthetic steroid hormones on the expression and function of P-gp.
- H2O [cytosol] + ATP [cytosol] + 17Alpha-Hydroxypregnenolone Sulfate [cytosol] → H+ [cytosol] + ADP [cytosol] + Orthophosphate [cytosol] + 17Alpha-Hydroxypregnenolone Sulfate [extracellular space]. Transport of 17Alpha-Hydroxypregnenolone Sulfate, Extracellular, encoded by ABCB1. PMID 15290871. Our studies indicate that several sex-steroid hormones are substrates for P-gp-mediated transport and are also able to induce P-gp expression at both the protein and mRNA level in vitro. Stimulation of P-gp ATPase catalytic activity by steroid hormones was also observed, suggesting physical interactions and identifying a need for further investigations to understand the in vivo effects of endogenous and synthetic steroid hormones on the expression and function of P-gp.
- H2O [cytosol] + ATP [cytosol] + 4-Hydroxy-2-Nonenal [cytosol] → H+ [cytosol] + ADP [cytosol] + Orthophosphate [cytosol] + 4-Hydroxy-2-Nonenal [extracellular space]. Transport (ATP-Dependent) into Extracellular Space (EC 3.6.3.44), encoded by ABCC1. PMID 17121932.
- D-Glucarate [extracellular space] ⇌ D-Glucarate [cytosol]. Transport by Glut-5 Transporter into Extracellular Space, encoded by SLC2A5. PMID 23084044. Radiolabeled Glucarate ([(99m)Tc]GLA) uptake is related to GLUT-5 transporter expression and transport.
- H+ [cytosol] + 2-Hydroxyphenylacetate [cytosol] ⇌ H+ [extracellular space] + 2-Hydroxyphenylacetate [extracellular space]. 2-Hydroxyphenylacetate Proton Symport, Cytosol (EC 3.6.3.44), encoded by SLC16A1. PMID 15686408. Proton symport by monocarboxylic acid transporter (MCT1). Also known as SLC16A1. (Entrez Gene ID: 6566)
- N(8)-Acetylspermidine [cytosol] ⇌ N(8)-Acetylspermidine [extracellular space]. N (8)-Acetylspermidinium Transport, Cytosol, encoded by SLC22A1. PMID 23851697. OCT1 also known as SLC22A1. Polymaine transporter are not well understood however it is believed that OCT1 is the transporter of spermidine.